Organism: Chlorobium chlorochromatii (strain CaD3)

Sub-pathway: malonyl-CoA from acetyl-CoA
Step 1 of 1: Acetyl-coenzyme A carboxylase carboxyl transferase subunit alpha, gene accA (Cag_0363), UniProt Q3ATN9, EC 2.1.3.15
  N(6)-carboxybiotinyl-L-lysyl-[protein] + acetyl-CoA = N(6)-biotinyl-L-lysyl-[protein] + malonyl-CoA [RHEA:54728]
  Location: Cytoplasm
  Evidence for the pathway: by sequence model
Step 1 of 1: Acetyl-coenzyme A carboxylase carboxyl transferase subunit beta, gene accD (Cag_0289), UniProt Q3ATW0, EC 2.1.3.15
  N(6)-carboxybiotinyl-L-lysyl-[protein] + acetyl-CoA = N(6)-biotinyl-L-lysyl-[protein] + malonyl-CoA [RHEA:54728]
  Cofactors: Zn(2+)
  Location: Cytoplasm
  Function: Component of the acetyl coenzyme A carboxylase (ACC) complex. Biotin carboxylase (BC) catalyzes the carboxylation of biotin on its carrier protein (BCCP) and then the CO(2) group is transferred by the transcarboxylase to acetyl-CoA to form malonyl-CoA.
  Evidence for the pathway: by sequence model

Pathway: malonyl-CoA biosynthesis (lipid metabolism) in Chlorobium chlorochromatii (strain CaD3).
